Organism: Mus musculus
Source: miRTarBase
Content: experimentally tested microRNA to target interactions; genes are those of the organism named

Weak evidence from HITS-CLIP, PMID 21258322 (2):
Glrx2, Aptx

Weak evidence from HITS-CLIP, PMID 23142080 (6):
- Slc7a12 (solute carrier family 7 (cationic amino acid transporter, y+ system), member 12)
- Lpl (lipoprotein lipase)
- Ptrhd1 (peptidyl-tRNA hydrolase domain containing 1)
- Stk32b (serine/threonine kinase 32B)
- Pum2 (pumilio RNA-binding family member 2)
- Slc10a5 (solute carrier family 10 (sodium/bile acid cotransporter family), member 5)

Weak evidence from HITS-CLIP, PMID 25083871 (1):
- Mocs3 (molybdenum cofactor synthesis 3)

microRNA: mmu-miR-1938
